Pathway figure: Dualistic role of platelets in living donor liver transplantation: Are they harmful?
Paper: Dualistic role of platelets in living donor liver transplantation: Are they harmful?. Chen Liang, et al. World J Gastroenterol. 2022 Mar 7;28(9):897-908. PMC8908284, F3
Automatic matches of the figure's words to Homo sapiens gene names (unchecked): HGF, IGF1, STAT3, CCND1
Automatic matches of the figure's words to Mus musculus gene names (unchecked): Hgf, Stat3, Ccnd1

Caption: Platelets, liver regeneration and ischemia/reperfusion injury after partial liver transplantation. After accumulating in the liver graft, platelets excrete hepatocyte growth factor (HGF) and insulin-like growth factor-1 (IGF-1) and collaborate with KCs to increase the release of interleukin-6 (IL-6) and tumor necrosis factor-alpha (TNF-α). As a result, the serum levels of HGF, IGF-1, IL-6 and TNF-α increase under thrombocytosis, which consequently induces the phosphorylation of the ERK, Akt, STAT3 and nuclear factor-kappa B signaling pathways to promote liver regeneration (Cyclin D1). On the other hand, platelets do not aggravate in ischemia/reperfusion injury. The phosphorylated Akt pathway inhibits TNF-α-induced apoptosis and necrosis in the liver graft. KCs: Kupffer cells; HGF: Hepatocyte growth factor; IL-6: Interleukin-6; IGF-1: Insulin-like growth factor-1; TNF-α: Tumor necrosis factor-alpha; HGFR: HGF receptor; IGF1R: IGF-1 receptor; gp130: Glycoprotein 130; TNFR1: Tumor necrosis factor receptor; ERK: Extracellular signal-regulated kinase; STAT3: Signal transducer and activator of transcription 3; NF-κB: Nuclear factor-kappa B; Caspase: Cysteinyl aspartate specific proteinase; I/R injury: Ischemia/reperfusion injury.
